Left side:
- 32-oxoeburicol [32-ketoeburicol]: CHEBI:194329; formula C31H50O2, charge 0; SMILES C=C(CC[C@@H](C)[C@H]1CC[C@@]2(C=O)C3=C(CC[C@]12C)[C@@]1(C)CC[C@H](O)C(C)(C)[C@@H]1CC3)C(C)C
- reduced [NADPH--hemoprotein reductase]: GENERIC:11964; reactive part FMNH2 (CHEBI:57618)
- O2 [dioxygen]: CHEBI:15379; formula O2, charge 0; SMILES O=O
Right side:
- 14-demethyleburicol [4,4,24-trimethyl-5alpha-cholesta-8,14,24(28)-triene-3beta-ol]: CHEBI:194330; formula C30H48O, charge 0; SMILES C=C(CC[C@@H](C)[C@H]1CC=C2C3=C(CC[C@@]21C)[C@@]1(C)CC[C@H](O)C(C)(C)[C@@H]1CC3)C(C)C
- formate: CHEBI:15740; formula CHO2, charge -1; SMILES O=C[O-]
- oxidized [NADPH--hemoprotein reductase]: GENERIC:11965; reactive part FMN (CHEBI:58210)
- H2O [water]: CHEBI:15377; formula H2O, charge 0; SMILES O
- 2 x H(+) [hydron]: CHEBI:15378; formula H, charge 1; SMILES [H+]
Reaction SMILES (left to right): [H][C@@]12CCC3=C(CC[C@@]4(C)[C@@]3(C=O)CC[C@]4([H])[C@H](C)CCC(=C)C(C)C)[C@@]1(C)CC[C@H](O)C2(C)C.CC1=C(C)C=C2C(=C1)NC1=C(NC(=O)NC1=O)N2C[C@H](O)[C@H](O)[C@H](O)COP(=O)([O-])[O-].O=O>>[H][C@@]12CCC3=C(CC[C@@]4(C)C3=CC[C@]4([H])[C@H](C)CCC(=C)C(C)C)[C@@]1(C)CC[C@H](O)C2(C)C.[H]C(=O)[O-].CC1=C(C)C=C2C(=C1)/N=C1/C(=O)[N-]C(=O)N=C1N2C[C@H](O)[C@H](O)[C@H](O)COP(=O)([O-])[O-].[H]O[H].[H+].[H+]
Status: approved, chemically balanced.

Enzymes curated in Swiss-Prot (20 proteins, 16 organisms):
- Aspergillus flavus (strain ATCC 200026 / FGSC A1120 / IAM 13836 / NRRL 3357 / JCM 12722 / SRRC 167): cyp51A, Sterol 14-alpha demethylase (B8N2C8; physiological direction left-to-right; by similarity); cyp51B, Sterol 14-alpha demethylase (B8NFL5; physiological direction left-to-right; by similarity); cyp51c, Sterol 14-alpha demethylase (B8NUK6; physiological direction left-to-right; by similarity)
- Aspergillus fumigatus (strain ATCC MYA-4609 / CBS 101355 / FGSC A1100 / Af293) (Neosartorya fumigata): cyp51B, Sterol 14-alpha demethylase cyp51B (E9QY26; physiological direction left-to-right; curator inference; PMID:26269599); cyp51A, Sterol 14-alpha demethylase cyp51A (Q4WNT5; physiological direction left-to-right; by similarity)
- Aspergillus nomiae NRRL (strain ATCC 15546 / NRRL 13137 / CBS 260.88 / M93): rstn2, Sterol 14-alpha demethylase rstn2 (A0A0L1JEW4; physiological direction left-to-right; by similarity)
- Aspergillus sclerotiorum: resB, Sterol 14-alpha demethylase resB (P0DXU9; physiological direction left-to-right; by similarity)
- Candida albicans (strain SC5314 / ATCC MYA-2876) (Yeast): ERG11, Lanosterol 14-alpha demethylase (P10613; physiological direction left-to-right; by similarity)
- Candida glabrata (strain ATCC 2001 / BCRC 20586 / JCM 3761 / NBRC 0622 / NRRL Y-65 / CBS 138) (Yeast) (Nakaseomyces glabratus): ERG11, Lanosterol 14-alpha demethylase (P50859; physiological direction left-to-right; by similarity)
- Candida tropicalis (Yeast): ERG11, Lanosterol 14-alpha demethylase (P14263; physiological direction left-to-right; by similarity)
- Cunninghamella elegans: CYP51, Lanosterol 14-alpha demethylase (Q9UVC3; physiological direction left-to-right; by similarity)
- Eremothecium gossypii (strain ATCC 10895 / CBS 109.51 / FGSC 9923 / NRRL Y-1056) (Yeast) (Ashbya gossypii): ERG11, Lanosterol 14-alpha demethylase (Q759W0; physiological direction left-to-right; by similarity)
- Erysiphe necator (Grape powdery mildew) (Uncinula necator): CYP51, Eburicol 14-alpha-demethylase (O14442; physiological direction left-to-right; by similarity)
- Gibberella zeae (strain ATCC MYA-4620 / CBS 123657 / FGSC 9075 / NRRL 31084 / PH-1) (Wheat head blight fungus) (Fusarium graminearum): CYP51B, Sterol 14-alpha demethylase CYP51A (I1RBR4; physiological direction left-to-right; by similarity); CYP51A, Sterol 14-alpha demethylase CYP51A (I1RJR2; physiological direction left-to-right; by similarity)
- Mycosarcoma maydis (Corn smut fungus) (Ustilago maydis): ERG11, Lanosterol 14-alpha demethylase (P49602; physiological direction left-to-right; by similarity)
- Penicillium italicum (Blue mold): CYP51, Eburicol 14-alpha-demethylase (Q12664; physiological direction left-to-right; by similarity)
- Pichia kudriavzevii (Yeast) (Issatchenkia orientalis): CYP51, Lanosterol 14-alpha demethylase (Q02315; physiological direction left-to-right; by similarity)
- Pyrenophora dematioidea (Helminthosporium dematioideum): ORF1, Sterol 14-alpha demethylase (P0DXV0; physiological direction left-to-right; by similarity)
- Schizosaccharomyces pombe (strain 972 / ATCC 24843) (Fission yeast): erg11, Lanosterol 14-alpha demethylase erg11 (Q09736; physiological direction left-to-right; by similarity)

Literature: PMID:26269599

These participants make up RHEA:75435: 32-oxoeburicol + reduced [NADPH--hemoprotein reductase] + O2 = 14-demethyleburicol + formate + oxidized [NADPH--hemoprotein reductase] + H2O + 2 H(+)
Specific form of: a 14alpha-formyl steroid + reduced [NADPH--hemoprotein reductase] + O2 = a Delta(14) steroid + formate + oxidized [NADPH--hemoprotein reductase] + H2O + 2 H(+) (RHEA:68068)
